Clofarabine Drug Metabolism Action Pathway (PW144745)

Organism: Homo sapiens
Category: Drug Action

Compounds and other labels in the diagram
Clofarabine